LTB4R: pathway-derived functional interactions
Reactome functional interaction network. Organism: Homo sapiens.

- LTB4R is acted on by [catalysis, shared input] CYSLTR1, CYSLTR2.
- LTB4R is acted on by [expression control] TCF12.
- LTB4R is functionally linked, without direction, to [same complex, shared input] GNA11, GNA14, GNA15, GNAQ, GNB1, GNG2.